Reaction: 1-Radyl-2-acyl-sn-glycero-3-phosphocholine + 1-Alkyl-2-lyso-sn-glycero-3-phosphoethanolamine = a 1-O-alkyl-sn-glycero-3-phosphocholine + a 1-O-alkyl-2-acyl-sn-glycero-3-phosphoethanolamine
Not balanced or not checked.
Compounds:
- 1-Radyl-2-acyl-sn-glycero-3-phosphocholine (MNXM1105954; keggC:C05212), C9H19NO7P*2, charge 1, SMILES [*]OC[C@H](COP(=O)(O)OCC[N+](C)(C)C)OC([*])=O
- 1-Alkyl-2-lyso-sn-glycero-3-phosphoethanolamine (MNXM1107288; keggC:C05209), C5H13NO6P*, charge 0, SMILES [*]OCC(O)COP(=O)(O)OCCN
- a 1-O-alkyl-sn-glycero-3-phosphocholine (MNXM727572; chebi:30909), C8H19NO6P*, charge 0, SMILES [*]OC[C@@H](O)COP(=O)([O-])OCC[N+](C)(C)C
- a 1-O-alkyl-2-acyl-sn-glycero-3-phosphoethanolamine (MNXM730993; chebi:60520), C6H12NO7P*2, charge 0, SMILES [*]OC[C@H](COP(=O)([O-])OCC[NH3+])OC([*])=O

The same reaction in each source database:
- KEGG: 1-Radyl-2-acyl-sn-glycero-3-phosphocholine + 1-Alkyl-2-lyso-sn-glycero-3-phosphoethanolamine <=> 1-Alkyl-2-acylglycerophosphoethanolamine + 1-Organyl-2-lyso-sn-glycero-3-phosphocholine

Names: 1-organyl-2-acyl-sn-glycero-3-phosphocholine:1-organyl-2-lyso-sn-glycero-3-phosphoethanolamine acyltransferase (CoA-dependent); glycerophospholipid acyltransferase (CoA-dependent)
EC numbers: 2.3.1.148 (glycerophospholipid acyltransferase (CoA-dependent))
Source identifiers: KEGG R04721
MetaNetX MNXR151845
